Pathway: N-acetylneuraminate metabolism
Organism: Bos taurus (Bovine)

Class: Amino-sugar metabolism

Member: N-acylneuraminate cytidylyltransferase, gene CMAS, UniProt Q3SZM5, EC 2.7.7.43
  an N-acylneuraminate + CTP => a CMP-N-acyl-beta-neuraminate + diphosphate [RHEA:11344]
  N-acetylneuraminate + CTP => CMP-N-acetyl-beta-neuraminate + diphosphate [RHEA:80843]
  Location: Nucleus
  Function: Catalyzes the activation of sialic acids by converting N-acetylneuraminic acid (Neu5Ac) and related sialic acids into their corresponding CMP-sialic acid forms, providing activated donors for sialyltransferases in the biosynthesis of sialylated glycoconjugates. Substrate specificity and efficiency toward N-acetylneuraminic acid (Neu5Ac), N-glycoloyl-beta-neuraminic acid (Neu5Gc) and deaminoneuraminic acid (KDN) are species-dependent.
  Evidence for the pathway: by similarity
